Regulated entity: LORICRIN
Type: protein
Organism: Homo sapiens
Identifier: P23490
Protein name: Loricrin

Curated causal relations that act on it:
HOPX (Homeodomain-only protein) increases the expression of LORICRIN by transcriptional regulation (indirect).
  Evidence (PMID 21256618; Homo sapiens, keratinocyte): In the present study, we performed transcriptional profiling of cultured primary human keratinocytes and noted a robust induction of HOP upon calcium-induced cell differentiation. Overexpression of HOP using a lentiviral vector up-regulated FLG and LOR expression during keratinocyte differentiation.

JUN (Transcription factor Jun) increases the expression of LORICRIN by transcriptional regulation (indirect).
  Evidence (PMID 12200429; Homo sapiens, keratinocyte): Mutation and DNA-protein analyses show that Sp1, c-Jun, an unidentified regulator, and the co-activator p300/CREB-binding protein up-regulate whereas Sp3, CREB-1/CREMalpha/ATF-1, Jun B, and an AP2-like protein (termed the keratinocyte-specific repressor-1 (KSR-1)) suppress loricrin promoter activity.

SP1 (Transcription factor Sp1) increases the expression of LORICRIN by transcriptional regulation (indirect).
  Evidence (PMID 12200429; Homo sapiens, keratinocyte): Mutation and DNA-protein analyses show that Sp1, c-Jun, an unidentified regulator, and the co-activator p300/CREB-binding protein up-regulate whereas Sp3, CREB-1/CREMalpha/ATF-1, Jun B, and an AP2-like protein (termed the keratinocyte-specific repressor-1 (KSR-1)) suppress loricrin promoter activity.

JUNB (Transcription factor JunB) represses the expression of LORICRIN by transcriptional regulation (indirect).
  Evidence (PMID 12200429; Homo sapiens, keratinocyte): Loricrin expression is suppressed by Jun B, Sp3, and KSR-1 proteins.

SP3 (Transcription factor Sp3) represses the expression of LORICRIN by transcriptional regulation (indirect).
  Evidence (PMID 12200429; Homo sapiens): Loricrin expression is suppressed by Jun B, Sp3, and KSR-1 proteins.